SLIT3: pathway-derived functional interactions
Reactome functional interaction network. Organism: Homo sapiens.

- SLIT3 is acted on by [expression control] ESR1.
- SLIT3 is functionally linked, without direction, to [same complex, shared input] DCC, ROBO1, ROBO2.